Zalcitabine
Homo sapiens, Comparative Toxicogenomics Database, MeSH D016047

Zalcitabine results in decreased expression of protein:
- MT-CO1 (PMID 18823003)
- MT-CO3 (PMID 17508937)
- IL2RA (PMID 7606800)
- TK1 (PMID 14659972)

Zalcitabine results in decreased expression of mRNA:
- TK1, TK2 (PMID 14659972)
- IL2RA (PMID 7606800)

Zalcitabine binds to protein:
- ALB (PMID 15814459)

Zalcitabine affects the expression of protein:
- TFAM (PMID 7849699)

Zalcitabine results in increased expression of protein:
- TYMP (PMID 16457948)

Interactions in context:
- APEX1 protein mutant form results in increased susceptibility to Zalcitabine (PMID 17259346)
- DCK protein affects the susceptibility to Zalcitabine (PMID 11952160)
- Zidovudine promotes the reaction [Zalcitabine results in decreased expression of IL2RA mRNA] (PMID 7606800)
- Zidovudine promotes the reaction [Zalcitabine results in decreased expression of IL2RA protein] (PMID 7606800)
- Zalcitabine inhibits the reaction [Cyclic AMP results in increased phosphorylation of NDUFB11 protein] (PMID 17904600)
- SLC29A3 protein affects the transport of Zalcitabine (PMID 19164483)

Effects on cell and tissue processes:
- [sodium arsenite affects cytidine metabolic process] which results in increased abundance of Zalcitabine, in Hep G2 Cells (PMID 38734222)
- Zalcitabine results in decreased mitochondrial gene expression, in HeLa Cells (PMID 16951738)
